SynGO synapse annotation of Sarm1
GO-CAM causal activity model. Organism: Rattus norvegicus.
Rationale: "Sarm1 knockdown also influenced the number and morphology of dendritic spines in mature neurons. In Sarm1 knockdown neurons, mushroom-shaped or stubby dendritic spines were still present, but with lower density along dendrites (Fig. 5A and B). We noticed that the remaining dendritic spines in Sarm1 knockdown neurons are longer and that their spine heads are larger compared with those in neurons transfected with vector control (Fig. 5, A and B). These data suggest that Sarm1 also influences the density and morphology of dendritic spines.". Experimental description: "Hippocampal neurons from E18-19 rat embryos were cultured and transfected via the calcium phosphate method..." (p. 782)
Gene products: Sarm1

Annotated activities:
1. activity of Sarm1 [RNAi, cell-based assay, confocal microscopy: PMID 21555464]
   part of: modification of postsynaptic structure (occurs in glutamatergic synapse (part of hippocampal formation)) [PMID 21555464]